Glycine, Serine and threonine metabolism in Pseudomonas putida KT2440
Subsystem of iJN746, a genome-scale metabolic model of Pseudomonas putida KT2440. It holds 25 reactions and 41 genes.

1. Choline transport via proton symport (periplasm) (CHLt2pp)
   Choline [periplasm] + H+ [periplasm] => Choline [cytosol] + H+ [cytosol]
   Genes: PP_5061

2. Choline dehydrogenase (CHOLD), EC 1.1.1.1
   Choline + NAD+ => Betaine aldehyde + H+ + NADH  (cytosol)
   Genes: betA

3. Betaine-aldehyde dehydrogenase (BETALDHx), EC 1.2.1.8
   Betaine aldehyde + H2O + NAD+ => Glycine betaine + 2 H+ + NADH  (cytosol)
   Genes: betB

4. Betaine-homocysteine S-methyltransferase (BHMT), EC 2.1.1.5
   Glycine betaine + L-Homocysteine => N,N-Dimethylglycine + L-Methionine  (cytosol)

5. DMGDH
   N,N-Dimethylglycine + FAD + H2O <=> FADH2 + Formaldehyde + Sarcosine  (cytosol)

6. Sarcosine oxidase (SARCOX), EC 1.5.3.1
   H2O + O2 + Sarcosine => Formaldehyde + Glycine + Hydrogen peroxide  (cytosol)
   Genes: soxD and soxA and soxB and soxG

7. Glycine hydroxymethyltransferase, reversible (GHMT2r), EC 2.1.2.1
   L-Serine + 5,6,7,8-Tetrahydrofolate <=> Glycine + H2O + 5,10-Methylenetetrahydrofolate  (cytosol)
   Genes: glyA-1 or glyA

8. Glycyl-tRNA synthetase (GLYTRS), EC 6.1.1.14
   ATP + Glycine + TRNA(Gly) => AMP + Glycyl-tRNA(Gly) + Diphosphate  (cytosol)
   Genes: glyS and glyQ

9. Glycine Cleavage System (GLYCL), EC 1.4.4.2, 1.8.1.4, 2.1.2.10
   Glycine + NAD+ + 5,6,7,8-Tetrahydrofolate => CO2 + 5,10-Methylenetetrahydrofolate + NADH + Ammonium  (cytosol)
   Genes: (gcvH and gcvP-2 and gcvT and lpdG) or (gcvT-1 and gcvH and lpdG and gcvP-1)

10. Threonine aldolase (THRA), EC 4.1.2.5, 4.1.2.48
   L-Threonine <=> Acetaldehyde + Glycine  (cytosol)
   Genes: PP_0321

11. Choline sulfate ABC transporter (CHOLSabc)
   ATP [cytosol] + Choline sulfate [periplasm] + H2O [cytosol] => ADP [cytosol] + Choline sulfate [cytosol] + H+ [cytosol] + Phosphate [cytosol]
   Genes: (PP_0076 and PP_0075) or ((PP_0871 or PP_0869) and PP_0870 and PP_0868)

12. CHOLINE-SULFATASE-RXN (CHOLSH), EC 3.1.6.6
   Choline sulfate + H2O => Choline + H+ + Sulfate  (cytosol)
   Genes: betC

13. Hydroxypyruvate reductase (NADH) (HPYRRx), EC 1.1.1.26, 1.1.1.29, 1.1.1.81
   H+ + Hydroxypyruvate + NADH <=> (R)-Glycerate + NAD+  (cytosol)
   Genes: hprA

14. Glycerate kinase (GLYCK), EC 2.7.1.31
   ATP + (R)-Glycerate => 3-Phospho-D-glycerate + ADP + H+  (cytosol)
   Genes: PP_3178

15. Phosphoglycerate dehydrogenase (PGCD), EC 1.1.1.95
   3-Phospho-D-glycerate + NAD+ <=> 3-Phosphohydroxypyruvate + H+ + NADH  (cytosol)
   Genes: serA

16. Phosphoserine transaminase (PSERT), EC 2.6.1.52
   3-Phosphohydroxypyruvate + L-Glutamate <=> 2-Oxoglutarate + O-Phospho-L-serine  (cytosol)
   Genes: serC

17. DABAAT, EC 2.6.1.76
   L-2,4-Diaminobutanoate + 2-Oxoglutarate + 2 H+ <=> L-Aspartate 4-semialdehyde + L-Glutamate  (cytosol)
   Genes: PP_4223 or PP_2800

18. Phosphoserine phosphatase (L-serine) (PSP_L), EC 3.1.3.3
   H2O + O-Phospho-L-serine => Phosphate + L-Serine  (cytosol)
   Genes: serB

19. L-serine deaminase (SERD_L), EC 4.3.1.15, 4.3.1.19, 4.3.1.17
   L-Serine <=> Ammonium + Pyruvate  (cytosol)
   Genes: sda-2 or sda-1 or sda-3

20. L-serine ammonia-lyase (SER_AL), EC 4.3.1.15, 4.3.1.19, 4.3.1.17
   L-Serine <=> H+ + Ammonia + Pyruvate  (cytosol)
   Genes: ilvA-1 or ilvA-2

21. Seryl-tRNA synthetase (SERTRS), EC 6.1.1.11
   ATP + L-Serine + TRNA(Ser) => AMP + Diphosphate + L-Seryl-tRNA(Ser)  (cytosol)
   Genes: serS

22. Homoserine kinase (HSK), EC 2.7.1.39
   ATP + L-Homoserine => ADP + H+ + O-Phospho-L-homoserine  (cytosol)
   Genes: thrB

23. Threonine synthase (THRS), EC 4.2.3.1
   H2O + O-Phospho-L-homoserine => Phosphate + L-Threonine  (cytosol)
   Genes: thrC

24. L-threonine deaminase (THRD_L), EC 4.3.1.19
   L-Threonine => 2-Oxobutanoate + Ammonium  (cytosol)
   Genes: ilvA-1 or ilvA-2

25. Threonyl-tRNA synthetase (THRTRS), EC 6.1.1.3
   ATP + L-Threonine + TRNA(Thr) => AMP + Diphosphate + L-Threonyl-tRNA(Thr)  (cytosol)
   Genes: thrS

Genes: betB, PP_5061, betA, betC, PP_4223, PP_2800, PP_0076, PP_0075, PP_0871, PP_0869, PP_0870, PP_0868, glyA-1, glyA, hprA, glyS, glyQ, PP_3178, gcvH, gcvP-2, gcvT, lpdG, gcvT-1, gcvP-1, thrB, serA, serC, serB, soxD, soxA, soxB, soxG, sda-2, sda-1, sda-3, serS, ilvA-1, ilvA-2, PP_0321, thrC, thrS